taxa-4(20),11-dien-5alpha-ol,[reduced NADPH---hemoprotein reductase]:oxygen oxidoreductase (13alpha-hydroxylating)
KEGG reaction R06308

[Equation]
Taxa-4(20),11(12)-dien-5alpha-ol + [Reduced NADPH---hemoprotein reductase] + Oxygen <=> Taxa-4(20),11(12)-dien-5alpha,13alpha-diol + [Oxidized NADPH---hemoprotein reductase] + H2O

[Compounds]
  H2O (C00001, H2O)
  Oxygen (C00007, O2)
  [Reduced NADPH---hemoprotein reductase] (C03024)
  [Oxidized NADPH---hemoprotein reductase] (C03161)
  Taxa-4(20),11(12)-dien-5alpha-ol (C11895, C20H32O)
  Taxa-4(20),11(12)-dien-5alpha,13alpha-diol (C11897, C20H32O2)

[Substrate-product pairs]
  Taxa-4(20),11(12)-dien-5alpha-ol / Taxa-4(20),11(12)-dien-5alpha,13alpha-diol (RC00723)

[Enzymes]
  taxane 13alpha-hydroxylase (EC 1.14.14.106)

[Orthologs]
  taxane 13alpha-hydroxylase (CYP725A2, K12922)

[Cross-references]
  RHEA: 18952
